MNXR133009: reaction in the MetaNetX namespace

Reaction: n-Capronaldoxime = n-Caprononitrile + H2O
Not balanced or not checked.
Compounds:
- n-Capronaldoxime (MNXM168520; sabiorkM:20859), C6H13NO, charge 0, SMILES CCCCC/C=N/O
- n-Caprononitrile (MNXM168521; sabiorkM:20860)
- H2O (WATER; mnx:WATER), H2O, charge 0, SMILES [H]O[H]
EC numbers: 4.3.1

The same reaction in each source database:
- SABIO-RK 6865: n-Capronaldoxime = H2O + n-Caprononitrile
